Mir293 (MGI:MGI:3711326)
GO-CAM causal activity model. Organism: Mus musculus.

Annotated activities:
- Mir293 acts causally upstream of or within cellular response to leukemia inhibitory factor [expression pattern: PMID 20439489]
- Mir293 acts causally upstream of or within negative regulation of apoptotic process [genetic interaction: PMID 21573140]
- Mir293 acts causally upstream of or within regulation of gene expression [genetic interaction: PMID 21573140]
- Mir293 acts causally upstream of or within cellular response to lipopolysaccharide [direct assay: PMID 18762567]